Kinetic measurements of one enzymatic reaction
Methanosarcina barkeri: methylated methanol-specific corrinoid protein:CoM methyltransferase (EC 2.1.1.246), mtaA (Q48927). Source: Methylcobamide:coenzyme M methyltransferase isozymes from Methanosarcina barkeri. Physicochemical characterization, cloning, sequence analysis, and heterologous gene expression (PMID 8702528).
  - forward direction; cofactor Zn2+; rate law Michaelis-Menten; recombinant; 37 °C; concentration(Methylcobalamin) 5e-05 M, Km(2-(Methylthio)ethanesulfonate) 2e-05 M
  - forward direction; cofactor Zn2+; rate law Michaelis-Menten; recombinant; 37 °C; concentration(2-Mercaptoethanesulfonate) 0.002 M, Km(Methylcobalamin) 0.014 M
Methanosarcina barkeri: methylated monomethylamine-specific corrinoid protein:CoM methyltransferase (EC 2.1.1.247), mtbA (O30640). Source: Methylcobamide:coenzyme M methyltransferase isozymes from Methanosarcina barkeri. Physicochemical characterization, cloning, sequence analysis, and heterologous gene expression (PMID 8702528).
  - forward direction; cofactor Zn2+; rate law Michaelis-Menten; recombinant; 37 °C; Km(2-Mercaptoethanesulfonate) 3.5e-05 M, concentration(Methylcobalamin) 5e-05 M
  - forward direction; cofactor Zn2+; rate law Michaelis-Menten; recombinant; 37 °C; Km(Methylcobalamin) 0.014 M, concentration(2-Mercaptoethanesulfonate) 0.002 M
  - forward direction; inhibited by EGTA; cofactor Zn2+
  - forward direction; inhibited by 1,10-Phenanthroline; cofactor Zn2+
  - forward direction; inhibited by Ethylenediaminetetraacetic acid; cofactor Zn2+
Methanosarcina barkeri: methylated-thiol---coenzyme M methyltransferase (EC 2.1.1.251), mtbA (O30640). Source: The MtsA subunit of the methylthiol:coenzyme M methyltransferase of Methanosarcina barkeri catalyses both half-reactions of corrinoid-dependent dimethylsulfide: coenzyme M methyl transfer (PMID 11073950).
  - forward direction; pH 7, 37 °C; Km(2-Mercaptoethanesulfonate) 3.8e-05 M, concentration(Methylcobalamin) 0.0002 M
Methanosarcina barkeri: methylated-thiol---coenzyme M methyltransferase (EC 2.1.1.251), mtsA (Q48924). Source: The MtsA subunit of the methylthiol:coenzyme M methyltransferase of Methanosarcina barkeri catalyses both half-reactions of corrinoid-dependent dimethylsulfide: coenzyme M methyl transfer (PMID 11073950).
  - forward direction; rate law Michaelis-Menten; recombinant; pH 7, 37 °C; Km(Methylcobalamin) 0.0055 M, concentration(2-Mercaptoethanesulfonate) 0.04 M, Vmax 0.001717 mol s^-1 g^-1, concentration(Methylcobalamin) 0.00107 to 0.0072 M
  - forward direction; rate law Michaelis-Menten; recombinant; pH 7, 37 °C; Km(2-Mercaptoethanesulfonate) 0.0108 ± 0.0006 M, concentration(Methylcobalamin) 0.001 M, concentration(2-Mercaptoethanesulfonate) 0 to 0.04 M, Vmax 0.00035 ± 3.667e-05 mol s^-1 g^-1
  - forward direction; inhibited by Dimethyl sulfide; rate law Competitive inhibition; recombinant; pH 7, 37 °C; concentration(Dimethyl sulfide) 0 to 0.08 M, concentration(2-Mercaptoethanesulfonate) 0.00267 to 0.04 M, Ki(Dimethyl sulfide) 0.0142 M, concentration(Methylcobalamin) 0.001 M, concentration(unknown compound) 0.0105 mg/ml

Reaction: 2-Mercaptoethanesulfonate + Methylcobalamin <-> Cob(I)alamin + 2-(Methylthio)ethanesulfonate (SABIO-RK)
MetaNetX Reaction: MNXR172408